Cntn1 (MGI:MGI:105980)
Organism: Mus musculus
Type: Gene Ontology causal activity model

Annotated activities:
- Cntn1 has carbohydrate binding [direct assay: PMID 19458237]
- Cntn1 acts causally upstream of or within cerebellum development (results in development of cerebellum) [mutant phenotype: PMID 18354028]
- Cntn1 acts causally upstream of or within positive regulation of gene expression (input Scn11a) [mutant phenotype: PMID 16029194]
- Cntn1 acts causally upstream of or within positive regulation of neuron projection development [genetic interaction: PMID 18354028]
- Cntn1 acts causally upstream of or within positive regulation of sodium ion transport [mutant phenotype: PMID 16029194]
- Cntn1 acts causally upstream of or within positive regulation of gene expression (input Scn10a) [mutant phenotype: PMID 16029194]
- Cntn1 acts causally upstream of or within neuron projection development (occurs in neuron; occurs in cerebellum) [genetic interaction: PMID 19458237]
- Cntn1 acts causally upstream of or within neuron projection development (occurs in neuron; occurs in dorsal root ganglion) [genetic interaction: PMID 19458237]
- Cntn1 has protein binding; input Cd24a [physical interaction: PMID 19458237]
- Cntn1 has protein binding; input Ptprz1 [physical interaction: PMID 12700241]
Other statements:
- neuron projection development (occurs in cerebellum) [genetic interaction: PMID 19458237]
- neuron projection development (occurs in dorsal root ganglion) [genetic interaction: PMID 19458237]